MNXR174801: ATP phosphohydrolase (disaccharide-importing)

Reaction: H(+) [side 1] + ADP [side 1] + beta-D-4-deoxy-Delta(4)-GlcpA-(1->3)-beta-D-GalpNAc6S [side 1] + phosphate [side 1] = ATP [side 1] + beta-D-4-deoxy-Delta(4)-GlcpA-(1->3)-beta-D-GalpNAc6S [side 2] + H2O [side 1]
Mass and charge balanced. Transport between compartments.
Compounds:
- H(+) (MNXM1; mnx:PROTON), H, charge 1, SMILES [H+]
- ADP (MNXM40333; chebi:456216), C10H12N5O10P2, charge -3, SMILES NC1=NC=NC2=C1N=CN2[C@@H]1O[C@H](COP(=O)([O-])OP(=O)([O-])[O-])[C@@H](O)[C@H]1O
- beta-D-4-deoxy-Delta(4)-GlcpA-(1->3)-beta-D-GalpNAc6S (MNXM732979; chebi:63267), C14H19NO14S, charge -2, SMILES CC(=O)N[C@@H]1[C@@H](O[C@@H]2OC(C(=O)[O-])=C[C@H](O)[C@H]2O)[C@@H](O)[C@@H](COS(=O)(=O)[O-])O[C@H]1O
- phosphate (MNXM9; chebi:43474), HO4P, charge -2, SMILES [H]OP(=O)([O-])[O-]
- ATP (MNXM3; chebi:30616), C10H12N5O13P3, charge -4, SMILES NC1=NC=NC2=C1N=CN2[C@@H]1O[C@H](COP(=O)([O-])OP(=O)([O-])OP(=O)([O-])[O-])[C@@H](O)[C@H]1O
- H2O (WATER; mnx:WATER), H2O, charge 0, SMILES [H]O[H]
EC numbers: 3.6.3.18 (Transferred entry: 7.5.2.2)

The same reaction in each source database:
- ModelSEED rxn18481 (ATP phosphohydrolase (disaccharide-importing); 3.6.3.18-RXN.ce.metaexp.4-DEOXY-BETA-D-GLUC-4-ENURONOSYL-6S_4-DEOXY-BETA-D-GLUC-4-ENURONOSYL-6S; oligosaccharide-transporting ATPase): H2O [inside] + ATP [inside] + 4-Deoxy-beta-D-gluc-4-enuronosyl-(1,3)-N-acetyl-D-galactosamine 6-sulfate [outside] = ADP [inside] + Phosphate [inside] + H+ [inside] + 4-Deoxy-beta-D-gluc-4-enuronosyl-(1,3)-N-acetyl-D-galactosamine 6-sulfate [inside]
